cardiolipin tetratetradec-7-enoyl (cpd15427) in ModelSEED biochemistry

formula C65H116O17P2, charge -2, mass 1230.0

BiGG clpn141

Formed in:
- 2 Phosphatidylglycerol ditetradec-7-enoyl <=> Glycerol + cardiolipin tetratetradec-7-enoyl (rxn08228)
Consumed in:
- H2O + cardiolipin tetratetradec-7-enoyl <=> 1,2-ditetradec-7-enoyl-sn-glycerol 3-phosphate + Phosphatidylglycerol ditetradec-7-enoyl (rxn08221)